Regulon: Cobalamin regulon
Species: Petrotoga mobilis SJ95
Database: RegPrecise 3
Biological process: Cobalamin biosynthesis
Effector: Adenosylcobalamin
Regulator family: RF00174
Regulog: Cobalamin - Thermotogales
Regulator type: RNA regulatory element
Size: 3 genes in 1 operons
Method: comparative genomics reconstruction; positions are relative to the first gene's start codon

Regulated operons:
- btuF-btuC-btuD. Element: TAATATTTACTGCAT... at -232 (score 101.5). Genes: btuF (Pmob_0038): Vitamin B12 ABC transporter, B12-binding component BtuF; btuC (Pmob_0039): Vitamin B12 ABC transporter, permease component BtuC; btuD (Pmob_0040): Vitamin B12 ABC transporter, ATPase component BtuD.
